Candidate Homo sapiens genes, from OCR of the figure and alias matching: EGI, MAPT, BRAF, FOS, PDGFA, RRAS, SRF, ELK4, MYC, DUSP3, FLNA, MECOM, JUND, MAF, ATF2, CASP3, TRAF2, FAS, DDIT3, DAXX, MAX, ATF4, NLK, CHUK, EGF, IH, PDGFRA, MOS, PTPN7, DUSP14, CRK, JUN, DAP3, TGFBI, TGFBR1, ECSIT, KEL
Candidate Mus musculus genes, from OCR of the figure and alias matching: Mapt, Braf, tp, Fos, Pdgfa, Rras, Srf, Elk4, Myc, Dusp3, Flna, Mecom, Jund, Maf, Atf2, Casp3, thf, Traf2, Fas, Ddit3, Daxx, Max, Atf4, Nlk, oe, Chuk, Egf, Pdgfra, ras, Mos, Ptpn7, Dusp14, Crk, Jun, Dap3, nd, Tgfbi, Tgfbr1, Ecsit, Kel

Caption: Perturbation of MAPK signaling pathway at 24 h after MPP+ treatment. (A) Perturbed (upregulated/downregulated) genes in the MAPK signaling pathway. (B) Propagation of perturbation in MAPK signaling pathway and total perturbation of each gene. The red arrows represent propagation of perturbation via the signaling cascade.
Paper: Neurotoxin-Induced Pathway Perturbation in Human Neuroblastoma SH-EP Cells. Jin Hwan Do. Mol Cells. 2014 Sep 30;37(9):672-684. PMC4179136, F5
Pathway figure: Perturbation of MAPK signaling pathway at 24 h after MPP+ treatment
